Caption: The possible metabolic pathway for candidate gens under Al stress (A) and the possible model for rapeseed in response to Al stress (B). Note: 1-P-G, glucose 1-phosphate; 6-P-Fru, fructose 6-phosphate; GDP-G, GDP-glucose; UDP-G, UDP-glucose; GDP-L Ga, galactose GDP-L; L-1-P Ga, galactose L-1-phosphate; 3-PG, 3-phosphoglycerate; PEP, phosphoenolpyruvate; ICP, ion channel protein; STOP1, sensitive to proton rhizotoxicity 1; MATE, MATE efflux family protein; ABA, abscisic acid; TCA, tricarboxylic acid cycle; EMP pathway, glycolysis pathway
Paper: Integration of GWAS and transcriptome analyses to identify SNPs and candidate genes for aluminum tolerance in rapeseed (Brassica napus L.). Huiwen Zhou, et al. BMC Plant Biol. 2022;22:130. PMC8935790, F7
Pathway figure: Integration of GWAS and transcriptome analyses to identify SNPs and candidate genes for aluminum tolerance in rapeseed (Brassica napus L.)
